VWCE
Organism: Homo sapiens
Identifier: Q96DN2
Protein name: von Willebrand factor C and EGF domain-containing protein

Regulation collected from pathway and interaction resources:
- AR (Androgen receptor) regulates transcription of VWCE [HTRIdb; PMID 20610535]
- HIF1A (Hypoxia-inducible factor 1-alpha) regulates transcription of VWCE [HTRIdb; PMID 19828020]
- Binding partners, no direction known: NUFIP2 [HINT, IntAct; PMID 33961781, 21653829]

Intercellular roles and location: ecm, intracellular, ligand, secreted